# hyaluronan degradation locus of Granulicatella adiacens ATCC 49175 (PUL0686)

Experimentally studied polysaccharide utilization locus (dbCAN-PUL).
Substrate: hyaluronan
Direction: degradation
Organism: Granulicatella adiacens ATCC 49175
Genome: NZ_GG694015.1, 628137-645739
Loci: HMPREF0444_RS02850-HMPREF0444_RS02930 (HMPREF0444_0572-HMPREF0444_0589)
Evidence: enzyme activity assay, liquid chromatography and mass spectrometry, substrate degradation assay, assimilation assay
PMID: 35768476
CAZyme families: CBM70|PL8_1,PL12_1

Genes in order:

HMPREF0444_RS02850, 1-1005 (-): signal transduction protein, PfkB
HMPREF0444_RS02855, 1059-1688 (-): bifunctional 4-hydroxy-2-oxoglutarate aldolase/2-dehydro-3-deoxy-phosphogluconate aldolase
HMPREF0444_RS02860, 1743-3602 (-): CAZyme, PL12_1
HMPREF0444_RS02865, 3612-4427 (-): transporter, TC 4.A.6.1.14
HMPREF0444_RS02870, 4417-5217 (-): transporter, TC 4.A.6.1.14
HMPREF0444_RS02875, 5232-5732 (-): transporter, TC 4.A.6.1.14
HMPREF0444_RS02885, 7052-10366 (-): CAZyme, CBM70 + PL8_1
HMPREF0444_RS02890, 10500-11189 (-): transcription factor, GntR,DBD-SUPERFAMILY + 0039384
HMPREF0444_RS02895, 11291-12088 (-): gluconate 5-dehydrogenase
HMPREF0444_RS02900 (kduI), 12104-12934 (-): 5-dehydro-4-deoxy-D-glucuronate isomerase
HMPREF0444_RS02905, 13363-13884 (-): YjbQ family protein
HMPREF0444_RS02910, 13887-14576 (-): triose-phosphate isomerase
HMPREF0444_RS02915, 14592-15416 (-): class II fructose-bisphosphate aldolase
HMPREF0444_RS02920, 15419-15703 (-): transporter, TC 4.A.5.1.2
HMPREF0444_RS02925, 15715-17040 (-): transporter, TC 4.A.5.1.2
HMPREF0444_RS02930, 17139-17603 (-): transporter, TC 4.A.5.1.7
HMPREF0444_RS02935, 17593-17603 (-): transcription factor, HTH_11,Mga,DBD-SUPERFAMILY + 0039384,DBD-SUPERFAMILY + 0039384